Possible Homo sapiens genes, matched automatically to the figure's text: FGF4, FGFR1, ESR1, COMT, ALDH2, IGF1

Caption: Signal transduction Pathway analysis of the possible drug target FGR, ESR1 and GCRα and their localization. The arrow marks represent the direction and the red encircle shows important targets in pathway.
Paper: Virtual screening, Docking, ADMET and System Pharmacology studies on Garcinia caged Xanthone derivatives for Anticancer activity. Sarfaraz Alam, et al. Sci Rep. 2018;8:5524. PMC5883056, Figure 7
Pathway figure: Signal transduction Pathway analysis of the possible drug target FGR, ESR1 and GCRA and their localization
